RPF1 (Homo sapiens): relations recorded in Comparative Toxicogenomics Database

RPF1 is affected by Aflatoxin B2 alpha [PMID 30157460]; Arsenic [PMID 25304211]; benzo[a]pyrene [PMID 27901495]; copper(II) sulfate [PMID 19549813]; cyclosporin A [PMID 20106945, 25562108]; cylindrospermopsin [PMID 24921660]; dicrotophos [PMID 28302478]; diethylstilbestrol [PMID 36621641]; ozone [PMID 35430440]; ribonucleotide; temozolomide [PMID 31758290]; valproic acid [PMID 25979313].